MNXR106012: Major Facilitator(MFS)

Reaction: acetate (MNXM26) [side 1] + formate (MNXM39) [side 2] = acetate (MNXM26) [side 2] + formate (MNXM39) [side 1]
Mass and charge balanced. Transport between compartments.
Compounds:
- acetate (MNXM26; chebi:30089), C2H3O2, charge -1, SMILES CC(=O)[O-]
- formate (MNXM39; chebi:15740), CHO2, charge -1, SMILES [H]C(=O)[O-]
EC numbers: 2.A.1.13.1

The same reaction in each source database:
- BiGG r2110 (Major Facilitator(MFS)): Acetate [cytosol] + Formate [extracellular] = Formate [cytosol] + Acetate [extracellular]
- VMH r2110: Acetate [extracellular] + Formate [cytosol] => Acetate [cytosol] + Formate [extracellular]
